A microbial biotransformation rule
Aerobic Likelihood: Unlikely
EAWAG-BBD Reaction(s):
- Acetophenone (CC(=O)c1ccccc1) + HCO3- + H2O + 2ATP => Benzoyl acetate ([O-]C(=O)CC(=O)c1ccccc1) + 2ADP + 2Pi; catalysed by acetophenone carboxylase (EC 6.4.1.8); reference: Jobst B, Schuhle K, Linne U, Heider J. J Bacteriol (2010) 192(5): 1387-94.
Enzymes whose known reactions match this rule in silico (enviLink): acetophenone carboxylase (EC 6.4.1.8).

Rule bt0202: Acetophenone derivative -> Benzoyl acetate derivative.